A glycan

Properties:
  Mass: 349.3 (ery-3,9dgulNon-2-ulop5NX7NAc-onic)
  Composition: (Gal)1 (QuiNAc)1 (ery-3,9dgulNon-2-ulop5NX7NAc-onic)1

Name of this glycan: (Gal)1 (QuiNAc)1 (ery-3,9dgulNon-2-ulop5NX7NAc-onic)1
KEGG glycan G07590
